Reaction: (1S,2S,4R)-isodihydrocarveol + NADP(+) = decanal + NADPH
Not balanced or not checked.

The same reaction in each source database:
- ModelSEED: NADP + 3 H+ + (1S,2S,4R)-Iso-dihydrocarveol = NADPH + Decanal

Names: alcohol dehydrogenase [NAD(P)+]; ALCOHOL-DEHYDROGENASE-NADP+-RXN.c.metaexp.CPD-10029_CPD-8490_NADP_NADPH; alcohol dehydrogenase [NAD(P)]; alcohol:NAD(P)+ oxidoreductase; aldehyde reductase (NADPH/NADH); retinal reductase; alcohol dehydrogenase [NAD(P)(+)]
EC numbers: 1.1.1.71 (alcohol dehydrogenase [NAD(P)(+)])
Source identifiers: ModelSEED rxn35778
MetaNetX MNXR181114
